Pathway: phospholipid metabolism
Organism: Halorhodospira halophila (strain DSM 244 / SL1) (Ectothiorhodospira halophila (strain DSM 244 / SL1))

Class: Lipid metabolism

Member: Phosphate acyltransferase, gene plsX (Hhal_1236), UniProt A1WWE9, EC 2.3.1.274
  a fatty acyl-[ACP] + phosphate = an acyl phosphate + holo-[ACP] [RHEA:42292]
  Location: Cytoplasm
  Function: Catalyzes the reversible formation of acyl-phosphate (acyl-PO(4)) from acyl-[acyl-carrier-protein] (acyl-ACP). This enzyme utilizes acyl-ACP as fatty acyl donor, but not acyl-CoA.
  Evidence for the pathway: by sequence model
Member: Glycerol-3-phosphate acyltransferase, gene plsY (Hhal_2329), UniProt A1WZI0, EC 2.3.1.275
  an acyl phosphate + sn-glycerol 3-phosphate = a 1-acyl-sn-glycero-3-phosphate + phosphate [RHEA:34075]
  Location: Cell inner membrane; Multi-pass membrane protein
  Evidence for the pathway: by sequence model
